Organism: Homo sapiens
Source: UniProt tissue, tissue

Members (21):
1. ADAM12, ANKRD49, ASMTL, CBS, CDIPT, FZD2, FZD6, GALNT14, LRMDA, MID1, OLFM2, OTOF, PAFAH1B3, PDXP, PSMG1, RAPGEF1, RNF141, SGCA, SLC43A1, TRIM16, ULBP2

Category: Fetus